Biological Role of MYCN in Medulloblastoma: Novel Therapeutic Opportunities and Challenges Ahead
Biological Role of MYCN in Medulloblastoma: Novel Therapeutic Opportunities and Challenges Ahead. Sumana Shrestha, et al. Front Oncol. 2021;11:694320. PMC8236857, F3

Emerging strategies targeting MYCN. Innate systems regulating metabolism and immune response can be manipulated in cancer models to hijack the tumorigenic mechanism. PROTAC technology can be used to target MYCN (the target protein) by enhancing protein degradation through coupling with E3 ligase, which ubiquitinates the protein leading to degradation via the proteasome. Specific modalities (highlighted in red) have been developed to target the mechanistic components of each pathway. SHH, Sonic hedgehog; MCT1/2, Monocarboxylate transporter 1; SLC7A5, Solute carrier family 7 member 5; EAA, Essential amino acid; CAR T-cell, Chimeric antigen receptor T cells; ACC, Acetyl-CoA carboxylase; FASN, Fatty acid synthase; HMGCR, 3-hydroxy-3-methylglutaryl-CoA reductase; PROTACs, proteolysis targeting chimeras.

Automatic matches of the figure's words to Homo sapiens gene names (unchecked): MYCN, FASN, HMGCR, EPHA2, IL13RA2
